Pathway: coenzyme A biosynthesis
Organism: Yersinia pestis bv. Antiqua (strain Nepal516)

Class: Cofactor biosynthesis

Sub-pathway: CoA from (R)-pantothenate
Step 1 of 5: Pantothenate kinase, gene coaA (YPN_0207), UniProt Q1CN90, EC 2.7.1.33
  (R)-pantothenate + ATP = (R)-4'-phosphopantothenate + ADP + H(+) [RHEA:16373]
  Location: Cytoplasm
  Evidence for the pathway: by sequence model
Step 4 of 5: Phosphopantetheine adenylyltransferase, gene coaD (YPN_3797), UniProt Q1CD06, EC 2.7.7.3
  (R)-4'-phosphopantetheine + ATP + H(+) = 3'-dephospho-CoA + diphosphate [RHEA:19801]
  Cofactors: Mg(2+)
  Location: Cytoplasm
  Evidence for the pathway: by sequence model
